Data on one enzyme class from the literature (BRENDA)
Reaction: S-adenosyl-L-methionine + (indol-3-yl)pyruvate = S-adenosyl-L-homocysteine + (R)-3-(indol-3-yl)-2-oxobutanoate
Natural substrates and products in Streptomyces griseus: S-adenosyl-L-methionine + indolepyruvate -> ? (reaction in indolmycin biosynthesis) [Speedie 1975b]
Substrates and products in Streptomyces griseus: no substrates are phenylpyruvate, p-hydroxyphenylpyruvate [Speedie 1975a, Speedie 1975b]; S-adenosyl-L-methionine + indolepyruvate -> S-adenosyl-L-homocysteine + (S)-beta-methylindolepyruvate [Speedie 1975a, Speedie 1975b]; no substrate: L-tryptophan [Speedie 1975b]
Metals and ions in Streptomyces griseus: no requirement for Mg2+, Mn2+, Ca2+ [Speedie 1975b]
Inhibitors (-) in Streptomyces griseus: 1,10-phenanthroline [Speedie 1975a, Speedie 1975b]; 2,2'-bipyridyl [Speedie 1975a, Speedie 1975b]; no inhibition by EDTA [Speedie 1975a]; N-ethylmaleimide [Speedie 1975a, Speedie 1975b]; p-chloromercuribenzoate [Speedie 1975a]; iodoacetamide (weak) [Speedie 1975b]; iodoacetic acid (weak) [Speedie 1975b]; no inhibition by EDTA; not inhibitory: indolmycin, L-tryptophan, diethyldithiocarbamate, L-tryptophanylglycine, L-tryptophanamide [Speedie 1975b]; p-chloromercuribenzoate (strong, reversible by cysteine) [Speedie 1975b]
KM in Streptomyces griseus: 0.0048 mM for Indolepyruvate [Speedie 1975a, Speedie 1975b]; 0.013 mM for S-adenosyl-L-methionine [Speedie 1975a, Speedie 1975b]
Specific activity in Streptomyces griseus: 0.0083 µmol/min/mg [Speedie 1975a]
Localisation in Streptomyces griseus: soluble [Speedie 1975a]
Molecular weight in Streptomyces griseus: 55000 Da (gel filtration) [Speedie 1975a, Speedie 1975b]; 58500 Da (sucrose density gradient centrifugation) [Speedie 1975a]
pH optimum in Streptomyces griseus: 7.5 (phosphate buffer) [Speedie 1975a, Speedie 1975b]; 7.5-8.5 [Speedie 1975a, Speedie 1975b]
pH stability in Streptomyces griseus: 5.5 (and below, irreversible inactivation) [Speedie 1975a, Speedie 1975b]
Thermal stability in Streptomyces griseus: heating inactivates [Speedie 1975b]
Stability in Streptomyces griseus: freezing inactivates [Speedie 1975b]; heating inactivates [Speedie 1975b]
Storage in Streptomyces griseus: 2°C, up to 1 month [Speedie 1975b]

Enzyme: EC 2.1.1.47: indolepyruvate C-methyltransferase.
Class: Transferases > Transferring one-carbon groups > Methyltransferases
Synonyms: indolepyruvate 3-methyltransferase, indolepyruvate methyltransferase, indolepyruvic acid methyltransferase, methyltransferase, indolepyruvate
MetaCyc pathways: indolmycin biosynthesis
KEGG pathways: Tryptophan metabolism
Protein in Streptomyces griseus: studied in [Speedie 1975a, Speedie 1975b]

References:
[Speedie 1975a] Speedie, M.K.; Hornemann, U.; Floss, H.G. S-Adenosylmethionine:indolepyruvate 3-methyltransferase (1975), Methods Enzymol., 43, 498-502.
[Speedie 1975b] Speedie, M.K.; Hornemann, U.; Floss, H.G. Isolation and characterization of tryptophan transaminase and indolepyruvate C-methyltransferase. Enzymes involved in indolmycin biosynthesis in Streptomyces griseus (1975), J. Biol. Chem., 250, 7819-7825.